EC 3.9.1.3: phosphohistidine phosphatase

Other names: PHP; protein histidine phosphatase
Class: Hydrolases (EC 3.-.-.-) > Acting on phosphorus-nitrogen bonds (EC 3.9.-.-) > Acting on phosphorus-nitrogen bonds (EC 3.9.1.-)
Reaction catalysed:
- N(tele)-phospho-L-histidyl-[protein] + H2O = L-histidyl-[protein] + phosphate
- N(pros)-phospho-L-histidyl-[protein] + H2O = L-histidyl-[protein] + phosphate
Rhea reactions: N(tele)-phospho-L-histidyl-[protein] + H2O = L-histidyl-[protein] + phosphate (RHEA:47960); N(pros)-phospho-L-histidyl-[protein] + H2O = L-histidyl-[protein] + phosphate (RHEA:47964)
Comments:
- This eukaryotic enzyme dephosphorylates phosphorylated histidine residues within proteins and peptides.
- The enzyme acts on phosphate groups attached to both the pros- and tele-nitrogen atoms, but the pros- position is somewhat preferred (by a factor of two at the most).
- The substrate specificity depends on the amino acid sequence or structural context of the phosphohistidine in a phosphoprotein.
- The enzyme is also active on free phosphoramidate and peptide-bound phospholysine.

Swiss-Prot proteins (6 in 6 organisms):
- Bos taurus (Bovine): PHPT1 (Q32PA4)
- Homo sapiens (Human): PHPT1 (Q9NRX4)
- Mus musculus (Mouse): Phpt1 (Q9DAK9)
- Oryctolagus cuniculus (Rabbit): PHPT1 (P83468)
- Pongo abelii (Sumatran orangutan) (Pongo pygmaeus abelii): PHPT1 (Q5R8L6)
- Sus scrofa (Pig): PHPT1 (P59083)
